Reaction: 1,2-Diacyl-sn-glycerol(16:0/20:5(5Z,8Z,11Z,14Z,17Z)) + Phosphatidylethanolamine(18:1(9Z)/18:3(6Z,9Z,12Z)) = Triacylglycerol (16:0/20:5(5Z,8Z,11Z,14Z,17Z)/18:3(6Z,9Z,12Z)) + 1-Oleoylglycerophosphoethanolamine (Delta 9)
Not balanced or not checked.
Compounds:
- 1,2-Diacyl-sn-glycerol(16:0/20:5(5Z,8Z,11Z,14Z,17Z)) (MNXM1091517; biggM:12dgr160205n3)
- Phosphatidylethanolamine(18:1(9Z)/18:3(6Z,9Z,12Z)) (MNXM1093881; biggM:pe1819Z183n6)
- Triacylglycerol (16:0/20:5(5Z,8Z,11Z,14Z,17Z)/18:3(6Z,9Z,12Z)) (MNXM1094182; biggM:tag160205n3183n6)
- 1-Oleoylglycerophosphoethanolamine (Delta 9) (MNXM9584; biggM:peole_hs), C23H46NO7P, charge 0, SMILES CCCCCCCC/C=C/CCCCCCCC(=O)OCC(O)COP(=O)(O)OCCN

The same reaction in each source database:
- BiGG: 1-Acyl-sn-glycero-3-phosphoethanolamine (n-C18:1) + Triacylglycerol (16:0/20:5(5Z,8Z,11Z,14Z,17Z)/18:3(6Z,9Z,12Z)) = 1,2-Diacyl-sn-glycerol(16:0/20:5(5Z,8Z,11Z,14Z,17Z)) + Phosphatidylethanolamine(18:1(9Z)/18:3(6Z,9Z,12Z))

Names: Phospholipid: diacylglycerol acyltransferase (16:0/20:5(5Z,8Z,11Z,14Z,17Z)/18:3(6Z,9Z,12Z))

Source identifiers: BiGG PLDAGAT_PALM_EPA_GLNA_PE_14_c
MetaNetX MNXR161944
